# NrtR regulon

Organism: Bifidobacterium breve DSM 20213
Source: RegPrecise 3
Regulator type: Transcription factor
Size: 5 genes in 1 operons
Method: comparative genomics reconstruction; positions are relative to the first gene's start codon

Regulated operons:
Operon nrtR-nadA-nadB-nadC-sufS
  Site: TTATAGTCATTATGACTATAA at -29 (score 6.5)
  nrtR (BIFBRE_01679): Nudix-related transcriptional regulator NrtR
  nadA (BIFBRE_01678): Quinolinate synthetase (EC 4.1.99.-)
  nadB (BIFBRE_01677): L-aspartate oxidase (EC 1.4.3.16)
  nadC (BIFBRE_01676): Quinolinate phosphoribosyltransferase [decarboxylating] (EC 2.4.2.19)
  sufS (BIFBRE_01675): Cysteine desulfurase (EC 2.8.1.7)

Biological process: NAD biosynthesis
Effector: Adenosine diphosphate ribose
Regulator family: NrtR
Regulator locus tag: BIFBRE_01679
Regulog: NrtR - Bifidobacteriaceae
